SynGO synapse annotation of Jak2
Organism: Rattus norvegicus
Type: Gene Ontology causal activity model
Rationale: Authors show that STAT3 and phospho STAT3 translocates from the cytoplasm to the nucleus upon treatment with NMDA, accumulating in the nucleus over time. Pharmacological blockade of JAK2 by using AG490 completely prevents the NMDA-induced accumulation of STAT3 and pSTAT3 in the nucleus, suggesting a key role in the regulation of this process.. Experimental description: Experiments were performed in rat organotypic hippocampal slices.
Gene products: Jak2

Annotated activities:
1. activity of Jak2 [confocal microscopy, pharmacological assay: PMID 22284190]
   part of: regulation of postsynapse to nucleus signaling pathway (occurs in glutamatergic synapse (part of hippocampal formation)) [PMID 22284190]